MNXR162898: Lipid body accumulation TAG(18:1(9Z)/16:1(9Z)/18:1(9Z)); plastid to cytosol

Reaction: Triacylglycerol (18:1(9Z)/16:1(9Z)/18:1(9Z)) [side 1] = Triacylglycerol (18:1(9Z)/16:1(9Z)/18:1(9Z)) [side 2]
Mass and charge balanced. Transport between compartments.
Compounds:
- Triacylglycerol (18:1(9Z)/16:1(9Z)/18:1(9Z)) (MNXM1094217; biggM:tag1819Z1619Z1819Z)

The same reaction in each source database:
- BiGG TAG_OLE_HDE_OLEt_h (Lipid body accumulation TAG(18:1(9Z)/16:1(9Z)/18:1(9Z)); plastid to cytosol): Triacylglycerol (18:1(9Z)/16:1(9Z)/18:1(9Z)) [cytosol] = Triacylglycerol (18:1(9Z)/16:1(9Z)/18:1(9Z)) [chloroplast]
